Automatic matches of the figure's words to Homo sapiens gene names (unchecked): GTF2H1, SQSTM1, KHDRBS1, NUP62, DCTN4, RPL22, HMOX1, GABPA, NFE2L2, GPX4, SLC7A11

Caption: The graphical representation of this study: An in-depth understanding of the mechanism through which curcumin promotes ferroptosis in hepatocytes by regulating the P62-KEAP1-NRF2-signaling pathway
Paper: Curcumin induces ferroptosis in hepatocellular carcinoma by regulating the P62-KEAP1-NRF2-signaling pathway. Jinlan Deng, et al. BMC Cancer. 2026;26(NA). PMC12822296, F6
Pathway figure: Curcumin induces ferroptosis in hepatocellular carcinoma by regulating the P62-KEAP1-NRF2-signaling pathway
